References for The TMEM119 (TMEM119) Family (TC 9.B.413)
========================================================

Kanamoto, T., K. Mizuhashi, K. Terada, T. Minami, H. Yoshikawa, and T. Furukawa. (2009). Isolation and characterization of a novel plasma membrane protein, osteoblast induction factor (obif), associated with osteoblast differentiation. BMC Dev Biol 9: 70.
Kumar, A., S. Kim, Y. Su, M. Sharma, P. Kumar, S. Singh, J. Lee, C.M. Furdui, R. Singh, F.C. Hsu, J. Kim, C.T. Whitlow, M.A. Nader, and G. Deep. (2021). Brain cell-derived exosomes in plasma serve as neurodegeneration biomarkers in male cynomolgus monkeys self-administrating oxycodone. EBioMedicine 63: 103192.
Raven, J.A. (2020). Determinants, and implications, of the shape and size of thylakoids and cristae. J Plant Physiol. 257: 153342. [Epub: Ahead of Print]